MNXR106602: methanol:oxygen oxidereductase

Reaction: formaldehyde + H2O2 = methanol + O2
Mass and charge balanced.
Compounds:
- formaldehyde (MNXM1364673; chebi:16842), CH2O, charge 0, SMILES [H]C([H])=O
- H2O2 (MNXM732620; chebi:16240), H2O2, charge 0, SMILES [H]OO[H]
- methanol (MNXM729799; chebi:17790), CH4O, charge 0, SMILES [H]OC([H])([H])[H]
- O2 (MNXM735438; chebi:15379), O2, charge 0, SMILES O=O
EC numbers: 1.1.3.13 (alcohol oxidase)

The same reaction in each source database:
- KEGG R00608 (methanol:oxygen oxidereductase): Methanol + Oxygen <=> Formaldehyde + Hydrogen peroxide
- MetaCyc METHANOL-OXIDASE-RXN (Methanol oxidase): dioxygen + methanol => hydrogen peroxide + formaldehyde
- ModelSEED rxn00432 (Methanol:oxygen oxidereductase; Methanol oxidase; R00608): O2 + Methanol = H2O2 + Formaldehyde
- ModelSEED rxn20190 (Methanol oxidase; METHANOL-OXIDASE-RXN.x; Methanol:oxygen oxidereductase): O2 + Methanol = H2O2 + Formaldehyde
